# HTH-type transcriptional regulator CueR (cueR, b0487, UniProt P0A9G4)

Organism: Escherichia coli K-12 MG1655
General function: transcription, DNA-templated
Specific function: Regulates the transcription of the copA and cueO genes. It detects cytoplasmic copper stress and activates transcription in response to increasing copper concentrations.

## Gene Ontology
Function: copper ion binding; cytoplasm; DNA binding; positive regulation of transcription, DNA-templated; sequence-specific DNA binding transcription factor activity; transcription, DNA-templated